Heart development enabled by eng Drer
Organism: Danio rerio
Type: Gene Ontology causal activity model

Activities:
1. activity of eng [mutant phenotype: PMID 37264878]
   is causally upstream of or within heart development [mutant phenotype: PMID 37264878]
2. activity of eng [mutant phenotype: PMID 37264878]
   is causally upstream of or within blood vessel development [mutant phenotype: PMID 37264878]
Other statements:
- blood vessel development
- eng
- heart development
- molecular_function

Gene products: eng